iACB23LX: Novel high-quality model of A. baumannii ATCC 17978 (BioModels MODEL2309120001): Monobactam biosynthesis
Organism: Acinetobacter baumannii ATCC 17978
4 reactions and 4 genes.

- L-Aspartate + ATP <=> 4-Phospho-L-aspartate + ADP in the cytosol. Aspartate kinase (EC 2.7.2.4), encoded by YP_001084174.1.
- 2,3-Dihydrodipicolinate + H+ + NADH => NAD+ + 2,3,4,5-Tetrahydrodipicolinate in the cytosol. Dihydrodipicolinate reductase (NADH) reversible (EC 1.3.1.26), encoded by YP_001086433.1.
- 2,3-Dihydrodipicolinate + H+ + NADPH => NADP+ + 2,3,4,5-Tetrahydrodipicolinate in the cytosol. Dihydrodipicolinate reductase (NADPH) (EC 1.3.1.26), encoded by YP_001086433.1.
- ATP + H+ + Sulfate => Adenosine 5'-phosphosulfate + Diphosphate in the cytosol. Sulfate adenylyltransferase (EC 2.7.7.4), encoded by YP_001084034.1 and YP_001084035.1.